LBP, lipopolysaccharide binding protein (Homo sapiens)
======================================================

Lipid-related gene in the LIPID MAPS Proteome Database (LMP002215). Gene ID 3929. UniProt P18428.

Synonyms: BPIFD2
Alternate names: lipopolysaccharide-binding protein; LPS-binding protein; BPI fold containing family D, member 2
Map Location: 20q11.23
Summary: The protein encoded by this gene is involved in the acute-phase immunologic response to gram-negative bacterial infections. Gram-negative bacteria contain a glycolipid, lipopolysaccharide (LPS), on their outer cell wall. Together with bactericidal permeability-increasing protein (BPI), the encoded protein binds LPS and interacts with the CD14 receptor, probably playing a role in regulating LPS-dependent monocyte responses. Studies in mice suggest that the encoded protein is necessary for the rapid acute-phase response to LPS but not for the clearance of LPS from circulation. This protein is part of a family of structurally and functionally related proteins, including BPI, plasma cholesteryl ester transfer protein (CETP), and phospholipid transfer protein (PLTP). [provided by RefSeq, Apr 2012]
Function: Plays a role in the innate immune response. Binds to the lipid A moiety of bacterial lipopolysaccharides (LPS), a glycolipid present in the outer membrane of all Gram-negative bacteria, and acts as an affinity enhancer for CD14, facilitating its association with LPS. Promotes the release of cytokines in response to bacterial lipopolysaccharide.
Similarity: Belongs to the BPI/LBP/Plunc superfamily. BPI/LBP family.
Subcellular Location: Secreted .
Subunit: When bound to LPS, interacts (via C-terminus) with soluble CD14.
Tissue Specificity: Detected in blood serum (at protein level).
KEGG pathways: NF-kappa B signaling pathway; Salmonella infection; Toll-like receptor signaling pathway; Tuberculosis
GO function: lipopolysaccharide binding (ISS); lipoteichoic acid binding (IDA); receptor binding (ISS)
GO process: acute-phase response (IEP); cellular defense response (ISS); cellular response to lipopolysaccharide (IDA); cellular response to lipoteichoic acid (IDA); defense response to Gram-negative bacterium (IDA); defense response to Gram-positive bacterium (IDA); detection of molecule of bacterial origin (IDA); innate immune response (ISS); leukocyte chemotaxis involved in inflammatory response (IEA); lipopolysaccharide-mediated signaling pathway (IDA); lipopolysaccharide transport (IDA); macrophage activation involved in immune response (ISS); negative regulation of growth of symbiont in host (IEA); negative regulation of tumor necrosis factor production (IDA); opsonization (ISS); positive regulation of chemokine production (IEA); positive regulation of interleukin-6 production (IDA); positive regulation of interleukin-8 production (IDA); positive regulation of macrophage activation (IDA); positive regulation of neutrophil chemotaxis (IEA); positive regulation of respiratory burst involved in inflammatory response (ISS); positive regulation of toll-like receptor 4 signaling pathway (IDA); positive regulation of tumor necrosis factor biosynthetic process (IEA); positive regulation of tumor necrosis factor production (IDA); response to lipopolysaccharide (IDA); toll-like receptor 4 signaling pathway (TAS); toll-like receptor signaling pathway (TAS)
GO component: cell surface (IDA); extracellular region (TAS); extracellular space (IDA); extracellular vesicular exosome (IDA)
Domains: Bactericidal permeability-increasing protein, alpha/beta domain; Lipid-binding serum glycoprotein, C-terminal; Lipid-binding serum glycoprotein, N-terminal; Lipid-binding serum glycoprotein, conserved site